Source: MetaCyc pathway diagram

Processes:
1. taurine + 2-oxoglutarate <=> sulfoacetaldehyde + glu
   catalysed by: taurine:α-ketoglutarate aminotransferase (needs or is activated by PLP) (inhibited by hydroxylamine, L-cycloserine, Hg2+); Toa
2. A + taurine + H2O => sulfoacetaldehyde + A(H2) + ammonium
   catalysed by: taurine dehydrogenase (TauX, TauY); taurine dehydrogenase
3. taurine + pyruvate <=> sulfoacetaldehyde + ala
   catalysed by: Tpa
4. phosphate + sulfoacetaldehyde => H+ + sulfite + acetyl phosphate
   catalysed by: sulfoacetaldehyde acetyltransferase; Xsc
5. coenzyme A + acetyl phosphate <=> acetyl-CoA + phosphate
   catalysed by: Pta (needs or is activated by K+, ammonium) (inhibited by Na+); Pta (needs or is activated by phosphoenolpyruvate, pyruvate) (inhibited by NADH, ADP, pyruvate, NADPH, ATP, phosphoenolpyruvate); Pta; phosphate acetyltransferase; phosphotransacetylase; Pta (needs or is activated by Mg2+, ammonium chloride) (inhibited by ammonium sulfate); Cre09.g396650.t1.1 [chloroplast]; Pta [plasma membrane] (needs or is activated by K+ [plasma membrane]) (inhibited by Na+ [plasma membrane], phosphate [plasma membrane], arsenate [plasma membrane], sulfate [plasma membrane]); PduL; EutD (needs or is activated by pyruvate)
6. taurine + 2-oxoglutarate + O2 => 2-aminoacetaldehyde + CO2 + succinate + sulfite + H+
   catalysed by: TauD (needs or is activated by L-ascorbate, Fe2+) (inhibited by Cu2+, Ni2+, Co2+, Zn2+, N-oxalylglycine, EDTA)

Pathway name: superpathway of taurine degradation

Identifier: PWY-1541
